ZNF653 (zinc finger protein 653)
Homo sapiens, CollecTRI2

Regulator class: DNA-binding transcription factor
Content: signed links from curated resources and from text mining of abstracts (ExTRI2); counts in brackets are statements of an increase or a decrease

Targets with no sign in the literature, given a positive sign by the database's default rules (1):
- CDKN2A (cyclin dependent kinase inhibitor 2A): HTRI; PMID 19340300
